Curated chemical-gene interactions, Comparative Toxicogenomics Database
Organism: Rattus norvegicus

The compound affects the expression of protein:
- Atm, Atr, Nfe2l2 (PMID 35088107)

The compound results in decreased expression of protein:
- Hmox1, Pparg (PMID 35088107)

The compound results in increased expression of protein:
- Bax (PMID 35088107)

The compound results in increased cleavage of protein:
- Casp3 (PMID 35088107)

The compound results in decreased phosphorylation of protein:
- Chek2 (PMID 35088107)

The compound results in increased phosphorylation of protein:
- H2ax (PMID 35088107)

The compound results in increased activity of protein:
- Sod1 (PMID 35088107)

Interactions in context:
- Acetylcysteine affects the reaction [the compound affects the expression of ATM protein] (PMID 35088107)
- Acetylcysteine inhibits the reaction [the compound results in increased phosphorylation of H2AX protein] (PMID 35088107)
- Acetylcysteine affects the reaction [the compound affects the expression of NFE2L2 protein] (PMID 35088107)
- Acetylcysteine inhibits the reaction [the compound results in decreased expression of PPARG protein] (PMID 35088107)

Effects on cell and tissue processes:
- the compound results in increased apoptotic process, in Embryo, Mammalian, Myocytes, Cardiac, Cell Line (PMID 35088107)
- the compound results in decreased cellular metabolic process, in Embryo, Mammalian, Myocytes, Cardiac, Cell Line (PMID 35088107)
- Acetylcysteine inhibits the reaction [the compound results in increased cellular response to DNA damage stimulus], in Embryo, Mammalian, Myocytes, Cardiac, Cell Line (PMID 35088107)
- Acetylcysteine inhibits the reaction [[the compound results in increased cellular response to DNA damage stimulus] which results in increased phosphorylation of H2AX protein], in Embryo, Mammalian, Myocytes, Cardiac, Cell Line (PMID 35088107)
- Acetylcysteine inhibits the reaction [[the compound results in increased detection of oxidative stress] which results in increased cellular response to DNA damage stimulus], in Embryo, Mammalian, Myocytes, Cardiac, Cell Line (PMID 35088107)
- the compound results in increased cellular response to DNA damage stimulus, in Embryo, Mammalian, Myocytes, Cardiac, Cell Line (PMID 35088107)
- [the compound results in increased cellular response to DNA damage stimulus] which results in increased phosphorylation of H2AX protein, in Embryo, Mammalian, Myocytes, Cardiac, Cell Line (PMID 35088107)
- [the compound results in increased detection of oxidative stress] which results in increased cellular response to DNA damage stimulus, in Embryo, Mammalian, Myocytes, Cardiac, Cell Line (PMID 35088107)
- the compound results in increased detection of oxidative stress, in Embryo, Mammalian, Myocytes, Cardiac, Cell Line (PMID 35088107)
- [the compound results in increased detection of oxidative stress] which results in increased abundance of Malondialdehyde, in Embryo, Mammalian, Myocytes, Cardiac, Cell Line (PMID 35088107)
- the compound affects glutathione metabolic process, in Embryo, Mammalian, Myocytes, Cardiac, Cell Line (PMID 35088107)
- [the compound affects glutathione metabolic process] which results in increased abundance of Glutathione, in Embryo, Mammalian, Myocytes, Cardiac, Cell Line (PMID 35088107)
- the compound results in increased mitochondrial depolarization, in Embryo, Mammalian, Myocytes, Cardiac, Cell Line, Mitochondria (PMID 35088107)
- the compound results in increased necrotic cell death, in Embryo, Mammalian, Myocytes, Cardiac, Cell Line (PMID 35088107)
- Acetylcysteine inhibits the reaction [[the compound affects reactive oxygen species metabolic process] which results in increased abundance of Reactive Oxygen Species], in Embryo, Mammalian, Myocytes, Cardiac, Cell Line, Intracellular Space (PMID 35088107)
- the compound affects reactive oxygen species metabolic process, in Embryo, Mammalian, Myocytes, Cardiac, Cell Line, Intracellular Space (PMID 35088107)
- [the compound affects reactive oxygen species metabolic process] which results in increased abundance of Reactive Oxygen Species, in Embryo, Mammalian, Myocytes, Cardiac, Cell Line, Intracellular Space (PMID 35088107)
- the compound results in increased superoxide dismutase activity, in Embryo, Mammalian, Myocytes, Cardiac, Cell Line (PMID 35088107)

Compound: yttrium chloride (MeSH C064782)
